Organism: Homo sapiens

Steps (the source gives no order; links and order are inferred where one step's product is used by another):

Step 1. ACHEIs bind ACHE
Acetylcholinesterase (ACHE) is involved in the termination of impulse transmission by rapid hydrolysis of the neurotransmitter acetylcholine in numerous cholinergic pathways in the central and peripheral nervous systems. The enzyme inactivation, induced by various inhibitors (Stahl 2000), leads to acetylcholine accumulation, hyperstimulation of nicotinic and muscarinic receptors, and disrupted neurotransmission (Pohanka 2011, Colović et al. 2013). ACHE inhibitors (ACHEIs) are classified as reversible, irreversible, or quasi-irreversible.
Compounds which function as reversible competitive or noncompetitive inhibitors of cholinesterase are those most likely to have therapeutic uses. Compounds which function as quasi-irreversible inhibitors of cholinesterase are those most likely to have use as chemical weapons or pesticides. Acetylcholinesterase inhibitors are also found naturally in venoms and poisons. When used medicinally, ACHEIs are used to treat neurodegenerative conditions such as Alzheimer's, Parkinson’s and schizophrenia. They are also used for myasthenia gravis, autism and glaucoma. The following reversible ACHEIs are used as therapeutic drugs.
Rivastigmine (trade name Exelon) is a reversible carbamate ACHEI used in the treatment of mild to moderate Alzheimer's disease (Rosler et al. 1999, Birks et al. 2015) and Parkinson's (Emre et al. 2004, Barone et al. 2008). The drug is taken orally or applied as a transdermal patch (the latter method of delivery can reduce nausea and vomiting) (Inglis 2002). Galantamine (trade name Razadyne) is a reversible phenanthrene ACHEI used in the treatment of cognitive decline in mild to moderate Alzheimer's disease and in other memory impairment disorders (Lilienfeld 2002, Mohammad et al. 2017). Galantamine has a unique, dual mode of action; as a reversible inhibitor of AChE and as an allosteric modulator of nicotinic acetylcholine receptors (nAChRs) (Albuquerque et al. 2001). Physostigmine (trade names Antilirium and Isopto Eserine) is a reversible carbamate ACHEI used to treat glaucoma (Lindén & Alm 1997), anticholinergic poisoning (Watkins et al. 2015) and recently, sepsis and septic shock (Zimmermann et al. 2017). It was discovered to be the active ingredient in the Calabar bean found in Nigeria and was used as a poison test for individuals accused of witchcraft. If they survived, they were set free (Proudfoot 2006, Scheindlin 2010).
Neostigmin (brand name Prostigmin), is a is a reversible carbamate ACHEI (Calvey et al. 1979) with a slightly shorter duration of action than physostigmine. It is primarily used to treat myasthenia gravis (Grob & Namba 1976, Aquilonius et al. 1983) and to reverse the effects of muscle relaxants such as gallamine and tubocurarine. Neostigmine, unlike physostigmine, does not cross the blood-brain barrier. By inhibiting ACHE, neostigmine indirectly stimulates both nicotinic and muscarinic receptors which are involved in muscle contraction. Pyridostigmine (trade name Mestinon) is a peripherally acting, orally active reversible ACHEI used to treat MG (Aquilonius et al. 1983, Maggi & Mantegazza 2011) and to combat the effects of curariform drug toxicity. During the first Gulf War, pyridostigmine bromide was given prior to exposure to the nerve agent Soman in order to increase survival. Pyridostigmine bromide has been implicated as a causal factor in Gulf War syndrome (Golomb 2008). Pyridostigmine is also used for postural orthostatic tachycardia (Gales & Gales 2007, Kanjwal et al. 2011). Donepezil (trade name Aricept) is a reversible piperidine ACHEI used in the palliative treatment of mild to moderate Alzheimer's disease (Sabbagh et al. 2013, Lee et al. 2015). It is generally accepted that the symptoms of Alzheimer’s disease are related to a substantial loss of cholinergic neurons in the CNS that correlates with the severity of cognitive impairment. The precise mechanism of action of donepezil in patients with Alzheimer's disease is not fully understood but by inhibiting ACHE breakdown, acetylcholine levels at cholinergic synapses is prolonged.
Tacrine (trade name Cognex) is a dual inhibitor of butyrylcholineesterase and acetylcholinesterase (ACHE) being the first centrally acting cholinesterase inhibitor approved for the treatment of Alzheimer's disease in 1993. Tacrine appears to have little beneficial effect on congnition in AD patients (Qizilbash et al. 1998) and currently, it is no longer used as a treatment for AD due to serious hepatotoxicity which limited its clinical use (Qizilbash et al. 2007, Patocka et al. 2008). Edrophonium (trade name Tensilon) is a reversible ACHEI In the treatment of myasthenia gravis, edrophonium reduces muscle weakness by prolonging the presence of acetylcholine in the synaptic cleft. The Tensilon test uses edrophonium to differentiate myasthenia gravis from cholinergic crisis and Lambert-Eaton (Pascuzzi 2003). In practice, the edroophonium test has been replaced by testing for autoantibodies (Benatar 2006, Meriggioli & Sanders 2012). The Tensilon test may also be used to predict if neurotoxic paralysis caused by snake envenomation is presynaptic or postsynaptic. If it is a postsynaptic then paralysis will be temporally reversed, indicating that can be reversed by adequate antivenom therapy. If the neurotoxic is presynaptic then the Tensilon test will show no response and antivenom will not reverse such paralysis.
Pralidoxime is an antidote to organophosphate poisoning in conjunction with atropine and diazepam. Organophosphates such as sarin bind to the hydroxy component (the esteric site) of the active site of the acetylcholinesterase enzyme, thereby blocking its activity. Pralidoxime binds to the other half (the unblocked, anionic site) of the active site and then displaces the phosphate from the serine residue. The conjoined poison/antidote then unbinds from the site, and thus regenerates the fully functional enzyme (Jokanović & Prostran 2009, Jokanović 2009). Echothiophate (Trade name Phospholine) is an irreversible ACHEI used as an ocular antihypertensive in the treatment of chronic glaucoma (Schmidt et al. 2010, Kraus et al. 2015). Echothiophate covalently binds its phosphate group to a serine in the active site of acetylcholinesterase, rendering the enzyme permanently inactive.
Equation: ACHE [plasma membrane] + ACHEIs [extracellular region] => ACHE:ACHEIs [plasma membrane]
Where:
  ACHEIs = any of donepezil, echothiophate, edrophonium, galanthamine, neostigmine, physostigmine, pralidoxime, pyridostigmine, rivastigmine, tacrine
  donepezil = donepezil [Guide to Pharmacology:6599]
  echothiophate = echothiophate [Guide to Pharmacology:9074]
  edrophonium = edrophonium [Guide to Pharmacology:9073]
  galanthamine = galantamine [Guide to Pharmacology:6693]
  neostigmine = neostigmine [Guide to Pharmacology:8993]
  physostigmine = physostigmine [Guide to Pharmacology:6598]
  pralidoxime = pralidoxime [Guide to Pharmacology:7597]
  pyridostigmine = pyridostigmine [Guide to Pharmacology:8994]
  rivastigmine = rivastigmine [Guide to Pharmacology:6602]
  tacrine = tacrine [Guide to Pharmacology:6687]
  ACHE:ACHEIs = complex of ACHE, ACHEIs
PMID: 20124558, 25818282, 17636619, 22882218, 12139367, 18332428, 24179466, 21815707, 19651196, 16958557, 11669505, 6644317, 16793269, 29126416, 9842955, 18581467, 15590953, 216382, 26393402, 11105732, 23742728, 22286807, 21410722, 19519385, 9395778, 25510306, 18473751, 17284509, 12177686, 28678552, 25690270, 12870109, 183586, 10066203, 20673046
Followed by: step 2

Step 2. Acetylcholine clearance from synaptic cleft
Acetylcholinesterase (ACHE) oligomers (comprising monomers, dimers and tetramers), anchored to the extracellular side of the plasma membrane, hydrolyze acetylcholine (AcCho) to form choline (Cho) and acetate (Weinstock & Groner 2008, Velan et al. 1991, Kryger et al. 2000).
Acetylcholine from the synaptic cleft is degraded into inactive molecules, Cho and acetate by ACHE, which is located in the synaptic cleft (Weinstock & Groner 2008).
Equation: H2O + AcCho => Cho + acetate
Takes place in: extracellular region
Enzyme or catalyst: Cholinesterase [plasma membrane], acetylcholinesterase activity (EC 3.1.1.7)
Negative regulators: ACHE:ACHEIs [plasma membrane]
Where:
  AcCho = acetylcholine
  Cho = choline
  Cholinesterase = any of ACHE, BCHE
PMID: 18457821, 1748670, 11053835
Leads on, in another pathway, to: CTL1-5 can mediate the uptake of choline

Step 3. Noradrenaline clearance from the synaptic cleft
Noradrenaline is cleared from the synaptic cleft by Noaradrenaline uptake transporter. This reaction is carried out by neurons as well as astrocytes.
Equation: NAd [extracellular region] => NAd [cytosol]
Enzyme or catalyst: SLC22A1,SLC22A2 [plasma membrane], neurotransmitter transmembrane transporter activity
Where:
  NAd = (R)-noradrenaline(1+)
  SLC22A1,SLC22A2 = any of SLC22A2, SLC22A1
PMID: 9260930

Genes (sub-pathways included) (10): ACHE, ALDH2, BCHE, COMT, LRTOMT, MAOA, SLC22A1, SLC22A2, SLC6A3, SLC6A4

These steps make up the pathway: Neurotransmitter clearance
Reactome R-HSA-112311

Part of: Transmission across Chemical Synapses
Child pathways:
- Clearance of dopamine
- Clearance of seratonin

Neurotransmitter released in the synaptic cleft binds to specific receptors on the post-synaptic cell and the excess of the neurotransmitter is cleared to prevent over activation of the post-synaptic cell. The neurotransmitter is cleared by either re-uptake by the pre-synaptic neuron, diffusion in the perisynaptic area, uptake by astrocytes surrounding the synaptic cleft or enzymatic degradation of the neurotransmitter.